Increase, cell proliferation (hepatocytes) leads to Increase, Preneoplastic foci (hepatocytes)
Key event relationship 773, AOP-Wiki
Upstream event: Increase, cell proliferation (hepatocytes)
Downstream event: Increase, Preneoplastic foci (hepatocytes)

Taxa (evidence): rat (high), mouse (high)
Life stages: Adult (high)
Sex: Mixed (high)

Part of:
- Constitutive androstane receptor activation leading to hepatocellular adenomas and carcinomas in the mouse and the rat (AOP 107)
- Androgen receptor activation leading to hepatocellular adenomas and carcinomas (in mouse and rat) (AOP 117)

Description:
Based on altered gene expression under the influence of CAR activation, an increase in cell proliferation of hepatocytes leads to a greater chance of normal, spontaneous errors in DNA replication and thus a higher proportion of altered hepatocytes. The hepatocytes with abnormal DNA can exhibit cell-cell communication differences from normal hepatocytes, and experience greater cell division even in the presence of contact inhibition with other hepatocytes. The islands of more actively dividing hepatocytes can be detected via histology based both on the larger numbers of cells (hyperplasia) and possibly a characteristic staining property of the clonally expanded cells (foci of cellular alteration – either eosinophilic, basophilic or clear cell). Thus, a higher rate of proliferation in the rodent liver leads to greater prevalence of altered hepatocytes, which clonally expand to generate an increase in preneoplastic foci.

Biological plausibility:
The increased cell replication rate in the liver due to CAR activation (i.e. via a mitogenic signaling) is similar to other well-understood modes of action where an increase in cell proliferation leads to an eventual increase in preneoplastic foci, such as PPARα activating ligands and AhR activating ligands, which also lead to an increase in preneoplastic foci via clonal expansion of transformed hepatocytes. In mice lacking the CAR receptor, including initiation-promotion assays, the upstream events (e.g. CAR activation, altered gene expression, and increased cell proliferation) and the downstream events (e.g. preneoplastic foci) are all blocked, providing strong support for the biological plausibility of this Key Event Relationship (Huang et al., 2005; Tamura et al., 2015; Tamura et al., 2013; Yamamoto et al., 2004).

Empirical evidence:
The observed increase in numbers of preneoplastic foci, usually with eosinophilic staining properties, is observed with great regularity in mode of action work of CAR activating xenobiotics where histopathology at later times has been examined. This increase in foci (mixed or eosinophilic) after 2 years was observed at tumorigenic dose levels with metofluthrin in male rats (Deguchi et al., 2009), and at tumorigenic dose levels in mice treated with phenobarbital (Jones et al., 2009). With TCPOBOP in mice, multiple eosinophilic foci were reported to co-occur along with an increased incidence of eosinophilic adenomas and carcinomas after 60 weeks of treatment (Diwan et al., 1992). With well-studied CAR activators such as phenobarbital and TCPOBOP, increased cell proliferation has been detected at similar dose levels where increased altered foci are seen (Geter et al., 2014; Huang et al., 2005; Kolaja et al., 1996a; Kolaja et al., 1996b) (Tables 2 and 3); therefore, there is strong support for the linkage of these earlier key events with CAR activators leading to an increase in pre-neoplastic foci.

Uncertainties and inconsistencies:
The incidence of altered foci, and their histological staining properties (e.g. eosinophilic, basophilic, clear cell, mixed) are not always reported in published studies of carcinogenicity with CAR activating compounds. In addition, the timing of interim or final sacrifices and histopathology data may possibly miss a window of time (for certain molecules) where the increase in preneoplastic foci can be quantified. However, the consistent findings with well-known CAR activating compounds and their absence in CAR knockout mouse studies provide a strong basis for their existence in the CAR AOP.

Quantitative understanding:
Increases in altered foci (primarily eosinophilic, or mixed) have typically occurred at the same dose levels where the preceding key event was observed (increased cell proliferation), and where the subsequent adverse outcome occurred (increased hepatocellular adenomas and carcinomas). With phenobarbital in C57BL/10J mice, 1000 ppm (113 mg/kg/day) produced increases in BrdU labelling index, eosinophilic foci and liver tumors, whereas 200 ppm (22 mg/kg/day) had no effects on any of these findings (Table 3) (Jones et al., 2009). With metofluthrin in male Wistar rats, 900 ppm and 1800 ppm produced increases in BrdU labelling index, altered foci (mixed or eosinophilic) and liver tumors, and these dose levels also produced the earlier key events in the proposed AOP with metofluthrin (Table 5) (Deguchi et al., 2009; Yamada et al., 2009). In these rat studies, 200 ppm metofluthrin represented a No Effect Level for both altered foci and hepatocellular tumors, and it also failed to produce any of the earlier key events in the proposed MOA for metofluthrin including cell proliferation. Thus, for these well-studied CAR activators that have ample dose-response data, a strong quantitative understanding of this linkage is available in mice and in rats.

Taxonomic applicability:
Studies in various species, or in isolated hepatocytes from various mammalian species including humans, have demonstrated that CAR activators such as phenobarbital or metofluthrin produce a cell proliferation response that is seen in mice or rats, but not in hamsters, guinea pigs or humans (Hasmall and Roberts, 1999; Hirose et al., 2009; James and Roberts, 1996; Yamada et al., 2014; Yamada et al., 2009). Accordingly, phenobarbital and other CAR activators do not produce liver tumors in long term studies in hamsters (Diwan et al., 1986; Elcombe et al., 2014). Consistent with the lack of effects on proliferation, Diwan et al. (1986) also reported that in Syrian hamsters, phenobarbital treatment at 500 ppm in the drinking water did not produce any increases in preneoplastic foci of cellular alteration compared to groups that received an initiator alone. Therefore, this key event of increased foci in the liver has strong data indicating it is specific to mice and rats, the species which also develop hepatocellular tumors in response to known CAR activators.

References:
[see reference list at end of this AOP; it includes all cited references]